2,3,4,5-Tetrahydro-7,8-dihydroxy-1-phenyl-1H-3-benzazepine
organism not stated, Comparative Toxicogenomics Database, MeSH D015647

Interactions in context:
- 2,3,4,5-Tetrahydro-7,8-dihydroxy-1-phenyl-1H-3-benzazepine binds to and results in decreased activity of DRD1 protein (PMID 9666168)
- 2,3,4,5-Tetrahydro-7,8-dihydroxy-1-phenyl-1H-3-benzazepine binds to and results in increased activity of DRD1 protein (PMID 10379793, 11602661, 1613560)
